A compound

## Properties
- Formula: C19H36O2
- Exact mass: 296.2715
- Mol weight: 296.4879

## Classification
- Lipids > FA  Fatty acyls > FA01 Fatty Acids and Conjugates > FA0102 Branched fatty acids

The compound described above: 17-Methyl-6Z-octadecenoic acid
KEGG compound C13787
Also called: 17-Methyl-6Z-octadecenoate

## Cross-references
- PubChem: 854032
- ChEBI: 34176
- LIPIDMAPS: LMFA01020001
- 3DMET: B04576
- NIKKAJI: J1.642.289D
